Reaction catalysed:
- leukotriene C4 = leukotriene A4 + glutathione
Rhea reactions: leukotriene C4 = leukotriene A4 + glutathione (RHEA:17617)
Pathways recorded on its proteins:
- Lipid metabolism; leukotriene C4 biosynthesis (8)
- Lipid metabolism; arachidonate metabolism (3)

Swiss-Prot proteins (14 in 5 organisms):
- Bos taurus (Bovine): LTC4S (Q2NKS0), MGST2 (Q2KJG4), MGST3 (Q3T100)
- Cavia porcellus (Guinea pig): LTC4S (A6XA80)
- Homo sapiens (Human): GSTM4 (Q03013), LTC4S (Q16873), MGST2 (Q99735), MGST3 (O14880)
- Mus musculus (Mouse): Gstm4 (Q8R5I6), Ltc4s (Q60860), Mgst2 (A2RST1), Mgst3 (Q9CPU4)
- Rattus norvegicus (Rat): Gstm4 (Q5BK56), Ltc4s (Q925U2)

This is EC 4.4.1.20, leukotriene-C4 synthase.
Other names: leukotriene A4:glutathione S-leukotrienyltransferase; leukotriene C4 synthetase; LTC4 synthase; LTC4 synthetase
Class: Lyases (EC 4.-.-.-) > Carbon-sulfur lyases (EC 4.4.-.-) > Carbon-sulfur lyases (EC 4.4.1.-)
Comments:
- The reaction proceeds in the direction of addition.
- Not identical with EC 2.5.1.18.
- Formerly EC 2.5.1.37.
